# SPy1285 regulon

Organism: Streptococcus thermophilus CNRZ1066
Source: RegPrecise 3
Regulator type: Transcription factor
Regulation mode: repressor
Size: 3 genes in 1 operons
Method: comparative genomics reconstruction; positions are relative to the first gene's start codon

Regulated operons:
- SPy1285-SPy1286-SPy1287. Site: TTGTATCATTACTTTAGTACAA at -59 (score 6.3). Genes: SPy1285 (str1435): Predicted transcriptional regulator, GntR family; SPy1286 (str1436): Predicted ABC transporter, ATP-binding protein 1; SPy1287 (str1437): Predicted ABC transporter, ATP-binding protein 2.

Biological process: Transport
Regulator family: GntR/Others
Regulator locus tag: str1435
Regulog: SPy1285 - Streptococcaceae
